heme degradation II

Organisms with evidence: Gloeobacter violaceus, Pseudomonas aeruginosa, Neisseria meningitidis, Synechocystis sp. PCC 6803, Arabidopsis thaliana, Corynebacterium diphtheriae, Nostoc sp. PCC 7120 = FACHB-418, Parasynechococcus marenigrum WH 8102, Prochlorococcus phage P-SSM2
Source: MetaCyc

Identifier: PWY-7845
Pathway class: Heme Degradation
Expected taxonomic range: Bacteria

Steps:
1. protoheme + 3 oxygen + 6 reduced ferredoxin [iron-sulfur] cluster + 8 H+ => (Z,Z)-biliverdin-IX α + Fe2+ + carbon monoxide + 6 oxidized ferredoxin [iron-sulfur] cluster + 3 H2O (EC 1.14.15.20; RXN-17523)
   enzyme: heme oxygenase [Gloeobacter violaceus], encoded by ho1 (Q7NNK1)
   enzyme: heme oxygenase [Pseudomonas aeruginosa], encoded by bphO (Q9HWR4); cofactors: heme b
   enzyme: heme oxygenase [Neisseria meningitidis], encoded by hemO (Q9RGD9); cofactors: heme b
   enzyme: heme oxygenase [Synechocystis sp. PCC 6803], encoded by pbsA1 (sll1184)
   enzyme: heme oxygenase, gene not recorded
   enzyme: heme oxygenase [Arabidopsis thaliana], encoded by HO1 (At2g26670), HO3 (At1g69720), HO4 (At1g58300); located in chloroplast
   enzyme: heme oxygenase [Corynebacterium diphtheriae], encoded by hmuO (DIP1669); cofactors: heme b
   enzyme: heme oxygenase [Nostoc sp. PCC 7120], encoded by pbsA1 (all1897)
   enzyme: heme oxygenase [Parasynechococcus marenigrum WH 8102], encoded by ho1 (Q7U9T2)
   enzyme: heme oxygenase [Prochlorococcus phage P-SSM2], encoded by ho1

Genes (8): ho1, bphO, hemO, pbsA1, HO1, hmuO, HO3, HO4
